# RRM1-RRM2B complex

Organism: Homo sapiens
Source: CORUM
Cell line: HEK293 cells
Purification: gst pull down
Reference: PMID 16376858

The RRM1-RRM2B complex (ribonucleotide reductase) is responsible for the de novo conversion of ribonucleoside diphosphates to deoxyribonucleoside diphosphates, which are essential for DNA synthesis and repair. RRM2B is induced by ultraviolet light in a p53-dependent manner. Humans possess two beta subunits: one involved in S phase DNA replication (RRM2) and a second in mitochondrial DNA replication (RRM2B or p53R2) and potentially DNA repair. Using size exclusion chromatography it was shown that the RRM1-RRM2B complex consists of six alpha and six beta subunits (PMID: 19899807).

Subunits (2):
- RRM1 (ribonucleotide reductase catalytic subunit M1): Ribonucleoside-diphosphate reductase large subunit; 6 copies
- RRM2B (ribonucleotide reductase regulatory TP53 inducible subunit M2B): Ribonucleoside-diphosphate reductase subunit M2 B; 6 copies

Synonyms: RRM1- p53R2 complex
Functions: mitochondrial DNA replication; deoxyribonucleotide biosynthetic process
Disease: Ribonucleotide reductase is a critical target for anticancer drugs due to its pivotal role in the initial stages of tumor development; the enzyme is directly implicated in tumor progression, metastasis, and the development of drug resistance.
Drugs: Using enzyme activity experiments as well as electron paramagnetic resonance (EPR) measurements, it was shown that hydroxycarbamide (hydroxyurea) inhibits the activity of the RRM1-RRM2B complex (PMID: 15670581). Using enzyme activity experiments, it was shown that gemcitabine inhibits the activity of the RRM1-RRM2B complex (PMID: 19899807).
